Regulon: HypR regulon
Organism: Paracoccus denitrificans PD1222
Source: RegPrecise 3
Regulator type: Transcription factor
Regulation mode: activator (repressor)
Size: 15 genes in 4 operons
Method: comparative genomics reconstruction; positions are relative to the first gene's start codon
Biological process: Proline and 4-hydrohyproline utilization
Effector: 4-hydroxyproline
Regulator family: GntR/Others
Regulator locus tag: Pden_4868
Regulog: HypR - Rhodobacterales

Regulated operons:
- hypS. Site: TCATGTATGCAAAA at -53 (score 4). Genes: hypS (Pden_4866): Putative L-lactate/Malate dehydrogenase.
- hypD. Site: CTTTGTCGACAAAT at -88 (score 4.8). Genes: hypD (Pden_4867): 1-pyrroline-4-hydroxy-2-carboxylate deaminase (EC 3.5.4.22) # predicted.
- hypH-hypM-hypN-hypP-hypQ-hypO-hypE-hypA-hypB-hypC-hypS-hypX. Sites: TTTTGTATATTAGT at -111 (score 3.5); TTTTGCATACATGA at -94 (score 4). Genes: hypH (Pden_4865): Ketoglutarate semialdehyde dehydrogenase (EC 1.2.1.26) # hydroxy-L-proline-inducible; hypM (Pden_4864): Predicted hydroxyproline ABC transporter, substrate-binding protein; hypN (Pden_4863): Predicted hydroxyproline ABC transporter, permease protein; hypP (Pden_4862): Predicted hydroxyproline ABC transporter, permease protein; hypQ (Pden_4861): Predicted hydroxyproline ABC transporter, ATP-binding protein; hypO (Pden_4860): D-amino acid dehydrogenase (EC 1.4.99.1) family protein in hydroxy-L-proline catabolic cluster; hypE (Pden_4859): Proline racemase /4-hydroxyproline epimerase (EC 5.1.1.8); hypA (Pden_4858): Predicted hydroxyproline TRAP-type transport system, small permease component; hypB (Pden_4857): Predicted hydroxyproline TRAP-type transport system, large permease component; hypC (Pden_4856): Predicted hydroxyproline TRAP-type transport system, periplasmic component; hypS (Pden_4855): Putative L-lactate/Malate dehydrogenase; hypX (Pden_4854): Putative citrate/isocitrate isomerase or aconitase ## predicted from clustering to proline racemase.
- hypR. Site: AGTTGTCGACGTCA at -41 (score 3.4). Genes: hypR (Pden_4868): Predicted regulator for proline and hydrohyproline utilization, GntR family.
